A schematic representation or summary of the alteration in endothelial cell signaling by aberrant NOSTRIN expression
Nitric-oxide synthase trafficking inducer is a pleiotropic regulator of endothelial cell function and signaling. Shreeta Chakraborty, et al. J Biol Chem. 2017 Apr 21;292(16):6600-6620. PMC5399110, F9

A schematic representation or summary of the alteration in endothelial cell signaling by aberrant NOSTRIN expression. Binding of TNF-α to its cognate receptor leads to the recruitment of several adaptor proteins and activation factors that in turn can activate the NFκB pathway and also promote phosphorylation of AKT. When NOSTRIN levels are low, free TRAF6 molecules are available to bind to TRADD and transduce the signal to downstream activation factors. Rapid activation of the NFκB pathway leads to expression of several pro-angiogenic genes along with production of pro-inflammatory cytokines that are direct targets of the transcription factor NFκB. On the other hand, when NOSTRIN levels are very high, NOSTRIN can bind directly to TRAF6 and thus inhibit its binding to TRADD on TNFα stimulation. This is followed by suppression of NFκB activity along with inhibition of AKT phosphorylation. As a consequence, gene expression is inhibited, and multiple functions of endothelial cells required for angiogenesis are severely compromised.

Automatic matches of the figure's words to Mus musculus gene names (unchecked): Nostrin, Tradd, Traf6
